Organism: Homo sapiens

Subunits
Lymphotoxin-alpha (LTA, UniProt P01374). Cytokine that in its homotrimeric form binds to TNFRSF1A/TNFR1, TNFRSF1B/TNFBR and TNFRSF14/HVEM. In its heterotrimeric form with LTB binds to TNFRSF3/LTBR. Lymphotoxin is produced by lymphocytes and cytotoxic for a wide range of tumor cells in vitro and in vivo.
Lymphotoxin-beta (LTB, UniProt Q06643). Cytokine that binds to LTBR/TNFRSF3. May play a specific role in immune response regulation. Provides the membrane anchor for the attachment of the heterotrimeric complex to the cell surface. Isoform 2 is probably non-functional
Tumor necrosis factor receptor superfamily member 3 (LTBR, UniProt P36941). Receptor for the heterotrimeric lymphotoxin containing LTA and LTB, and for TNFS14/LIGHT. Promotes apoptosis via TRAF3 and TRAF5. May play a role in the development of lymphoid organs.

Enzyme or complex: Lymphotoxin beta receptor complex